Reactions and enzymes of one metabolic pathway
1. 2-aminoacrylate + H2O = pyruvate + NH3
   enzyme:  (EC SPONTANEOUS); 2-iminobutanoate/2-iminopropanoate deaminase (EC 3.5.99.10) [Homo sapiens RIDA; Mus musculus Rida; Escherichia coli K-12 ridA; Arabidopsis thaliana RIDA; Bacillus subtilis subsp. subtilis str. 168 ridA]
   note: spontaneous   two-step reaction (see R11100+R11099); natural substrates
   ids: KEGG R08698; MetaCyc RXN-8899; BRENDA BS454174
2. glutathione + methylacrylyl-CoA + H2O = 2-(glutathion-S-yl)-2-carboxypropane + coenzyme A + H+
   enzyme:  (EC 4.4.1)
   note: natural substrates
   ids: MetaCyc RXN-16193
3. S-trans-1-propenyl-L-cysteine + dioxygen + H2O = (+)-trans-isoalliin + hydrogen peroxide
   enzyme:  (EC 1.8.3)
   note: natural substrates
   ids: MetaCyc RXN-8910
4. 2-(glutathion-S-yl)-2-carboxypropane + H2O = gamma-L-glutamyl-(S)-2-carboxypropyl-L-cysteine + glycine
   enzyme:  (EC 3.4.16)
   note: natural substrates
   ids: MetaCyc RXN-16192
5. (+)-trans-isoalliin = (E)-prop-1-en-1-SO-peroxol + 2-aminoprop-2-enoate
   enzyme: alliin lyase (EC 4.4.1.4)
   note: natural substrates
   ids: MetaCyc RXN-8909
6. gamma-L-glutamyl-(S)-2-carboxypropyl-L-cysteine = gamma-L-glutamyl-(S)-trans-1-propenyl-L-cysteine + formate
   enzyme:  (EC 4.1.99)
   note: natural substrates
   ids: MetaCyc RXN-16191
7. (E)-prop-1-en-1-SO-peroxol = (Z)-propanethial oxide
   enzyme: lachrymatory-factor synthase (EC 5.3.99.12)
   note: natural substrates
   ids: MetaCyc RXN-8911; BRENDA BS460051
8. (E)-prop-1-en-1-SO-peroxol = thiosulfinate + H2O
   enzyme: no enzyme assigned
   note: natural substrates
   ids: MetaCyc RXN-8912
9. gamma-L-glutamyl-(S)-trans-1-propenyl-L-cysteine + H2O = L-glutamate + S-trans-1-propenyl-L-cysteine
   enzyme: glutamyl aminopeptidase (EC 3.4.11.7) [Homo sapiens ENPEP; Mus musculus Enpep]
   note: natural substrates
   ids: MetaCyc RXN-16190
Gene names in square brackets are Swiss-Prot proteins with that EC number.

Pathway: propanethial S-oxide biosynthesis (MetaCyc pathway; reactions matched in BKMS-react)